Galactose catabolism
Signed pathway graph from Reactome. Organism: Homo sapiens.

- ATP activates or gives rise to (+) alpha-D-Galactose 1-phosphate; ADP
- D-Galactose activates or gives rise to (+) alpha-D-Galactose 1-phosphate; ADP
- alpha-D-Galactose 1-phosphate activates or gives rise to (+) UDPgalactose; Cori ester
- GALK1 activates or gives rise to (+) ADP
- GALT activates or gives rise to (+) Cori ester
- UDP-galactose 4-epimerase holoenzyme activates or gives rise to (+) UDPglucose
- UDPglucose activates or gives rise to (+) UDPgalactose; Cori ester
- UDPgalactose activates or gives rise to (+) UDPglucose

Genes (2): GALK1, GALT